EIF2AK2: innate immunity interactions
Curated in InnateDB. Organism: Homo sapiens.

- IRF9 physically associates with EIF2AK2 promoter (physical association; EIF2AK2 DNA). chromatin immunoprecipitation assay, epithelial cell of lung, lung adenocarcinoma cell line, PMID 21178011
- STAT1 physically associates with EIF2AK2 promoter (physical association; EIF2AK2 DNA). chromatin immunoprecipitation assay, epithelial cell of lung, lung adenocarcinoma cell line, PMID 21178011
- STAT2 physically associates with EIF2AK2 promoter (physical association; EIF2AK2 DNA). chromatin immunoprecipitation assay, epithelial cell of lung, lung adenocarcinoma cell line, PMID 21178011